MNXR178890: TRANS-RXNAVI-26524.ce.brachyexp.CPD-9055_CPD-9055

Reaction: PMF [side 1] + L-sorbosone 1,4-lactone [side 1] = PMF [side 2] + L-sorbosone 1,4-lactone [side 2]
Mass and charge balanced. Transport between compartments.
Compounds:
- PMF (MNXM01; mnx:PMF), H, charge 1, SMILES [H+]
- L-sorbosone 1,4-lactone (MNXM12065; metacycM:CPD-9055), C6H10O6, charge 0, SMILES O=C1C(O)OC(C(O)CO)C1O

The same reaction in each source database:
- ModelSEED rxn29604 (TRANS-RXNAVI-26524.ce.brachyexp.CPD-9055_CPD-9055): H+ [outside] + L-sorbosone 1,4-lactone [outside] = H+ [inside] + L-sorbosone 1,4-lactone [inside]
